cis-3-hydroxyhexadec-7-enoyl-acp (cpd16621) in ModelSEED biochemistry

Formed in:
- NADPH + cis-3-oxohexadec-7-enoyl-acp <=> NADP + cis-3-hydroxyhexadec-7-enoyl-acp (rxn12318)
Consumed in:
- cis-3-hydroxyhexadec-7-enoyl-acp <=> H2O + trans,cis-hexadec-2,7-enoyl-acp (rxn12317)